MNXR167926: reaction in the MetaNetX namespace

Reaction: octadecanoyl-CoA + 1,2-di-(9Z-octadecenoyl)-sn-glycerol = CoA + 1,2-di-(9Z)-octadecenoyl-3-octadecanoyl-sn-glycerol
Mass and charge balanced.

The same reaction in each source database:
- Rhea 41059: 1,2-di-(9Z-octadecenoyl)-sn-glycerol + octadecanoyl-CoA = 1,2-di-(9Z)-octadecenoyl-3-octadecanoyl-sn-glycerol + CoA
